Organism: Homo sapiens

Receptors in cell-cell communication lists:
CYSLTR1 (Cysteinyl leukotriene receptor 1): listed by OmniPath ligrecextra
CYSLTR2 (Cysteinyl leukotriene receptor 2): listed by OmniPath ligrecextra

Ligand: LTC4S
Protein name: Leukotriene C4 synthase